# SNARE complex (STX4, SNAP23, VAMP2)

Organism: Homo sapiens

## Subunits
Synaptosomal-associated protein 23 (SNAP23, UniProt O00161). Essential component of the high affinity receptor for the general membrane fusion machinery and an important regulator of transport vesicle docking and fusion.
Syntaxin-4 (STX4, UniProt Q12846). Plasma membrane t-SNARE that mediates docking of transport vesicles. Necessary for the translocation of SLC2A4 from intracellular vesicles to the plasma membrane. Together with STXB3 and VAMP2, may also play a role in docking/fusion of intracellular GLUT4-containing vesicles with the cell surface in adipocytes (By similarity). May also play a role in docking of synaptic vesicles at presynaptic active zones.
Vesicle-associated membrane protein 2 (VAMP2, UniProt P63027). Involved in the targeting and/or fusion of transport vesicles to their target membrane.